Pathway: selenocysteinyl-tRNA(Sec) biosynthesis
Organism: Campylobacter curvus (strain 525.92)

Class: Aminoacyl-tRNA biosynthesis

Sub-pathway: L-seryl-tRNA(Sec) from L-serine and tRNA(Sec)
Step 1 of 1: Serine--tRNA ligase, gene serS (Ccur92_04270), UniProt A7GWY9, EC 6.1.1.11
  tRNA(Ser) + L-serine + ATP = L-seryl-tRNA(Ser) + AMP + diphosphate + H(+) [RHEA:12292]
  tRNA(Sec) + L-serine + ATP = L-seryl-tRNA(Sec) + AMP + diphosphate + H(+) [RHEA:42580]
  Location: Cytoplasm
  Function: Catalyzes the attachment of serine to tRNA(Ser). Is also able to aminoacylate tRNA(Sec) with serine, to form the misacylated tRNA L-seryl-tRNA(Sec), which will be further converted into selenocysteinyl-tRNA(Sec).
  Evidence for the pathway: by sequence model
